Ortholog: DnaJ homolog subfamily A member 5
KEGG ortholog K09506
Symbol: DNAJA5

## Diseases
  Bone marrow failure syndrome (H02529)

## Functional classification
  KEGG Orthology (KO) > Brite Hierarchies > Protein families: genetic information processing > Ribosome biogenesis
  KEGG Orthology (KO) > Brite Hierarchies > Protein families: genetic information processing > Chaperones and folding catalysts
  Ribosome biogenesis > Eukaryotic type > Pre-60S particles > Export and cytoplasmic maturation factors
  Chaperones and folding catalysts > Heat shock proteins > HSP40 / DNAJ

## Genes in model organisms
  Homo sapiens (human): DNAJC21
  Mus musculus (house mouse): Dnajc21
  Drosophila melanogaster (fruit fly): CG2790
  Caenorhabditis elegans (nematode): dnj-17
  Saccharomyces cerevisiae (budding yeast): JJJ1
  Arabidopsis thaliana (thale cress): AT1G74250
  Rattus norvegicus (rat): Dnajc21
  Danio rerio (zebrafish): dnajc21
  Schizosaccharomyces pombe (fission yeast): epr1
  Oryza sativa japonica (Japanese rice): 4352284

## References
  Qiu XB et al. The diversity of the DnaJ/Hsp40 family, the crucial partners for Hsp70 chaperones. Cell Mol Life Sci 63:2560-70 (2006) doi:10.1007/s00018-006-6192-6
